# popeye domain-containing protein 2
KEGG ortholog K26206
Symbol: POPDC2

Pathways
* cAMP signaling pathway (map04024)
* Adrenergic signaling in cardiomyocytes (map04261)

Diseases
* Cardiac conduction disease with or without dilated cardiomyopathy (H02125)

Genes in model organisms
* Homo sapiens (human): POPDC2
* Mus musculus (house mouse): Popdc2
* Rattus norvegicus (rat): Popdc2
* Danio rerio (zebrafish): popdc2

Cross-references
* GO: 0030552

References
* Andree B et al. Isolation and characterization of the novel popeye gene family expressed in skeletal muscle and heart. Dev Biol 223:371-82 (2000) PMID:10882522
